# transcription initiation factor TFIIF subunit beta
KEGG ortholog K03139
Symbol: TFIIF2, GTF2F2, TFG2
EC: 5.6.2.-

[Pathways]
Basal transcription factors (map03022)

[Functional classification]
KEGG Orthology (KO) > Brite Hierarchies > Protein families: genetic information processing > Transcription machinery
Transcription machinery > Eukaryotic type > RNA polymerase II system > Basal transcription factors > TFIIF

[Genes in model organisms]
Homo sapiens (human): GTF2F2
Mus musculus (house mouse): Gtf2f2
Drosophila melanogaster (fruit fly): TfIIFbeta
Caenorhabditis elegans (nematode): gtf-2F2
Saccharomyces cerevisiae (budding yeast): TFG2
Arabidopsis thaliana (thale cress): AT1G75510, AT3G52270
Rattus norvegicus (rat): Gtf2f2
Danio rerio (zebrafish): gtf2f2b, gtf2f2a
Schizosaccharomyces pombe (fission yeast): tfg2
Oryza sativa japonica (Japanese rice): 4339276, 9270266

[Cross-references]
GO: 0016251 0003678

[References]
Eichner J et al. Position of the general transcription factor TFIIF within the RNA polymerase II transcription preinitiation complex. EMBO J 29:706-16 (2010) doi:10.1038/emboj.2009.386
Sopta M et al. Structure and associated DNA-helicase activity of a general transcription initiation factor that binds to RNA polymerase II. Nature 341:410-4 (1989) PMID:2477704
